L-lysine biosynthesis via AAA pathway in Saccharolobus islandicus (strain L.S.2.15 / Lassen #1) (Sulfolobus islandicus)

Class: Amino-acid biosynthesis

Sub-pathway: L-alpha-aminoadipate from 2-oxoglutarate
Step 1 of 5: Homocitrate synthase, gene LS215_1332, UniProt C3MPM7, EC 2.3.3.14
  acetyl-CoA + 2-oxoglutarate + H2O => (2R)-homocitrate + CoA + H(+) [RHEA:12929]
  Cofactors: Mg(2+), Mn(2+)
  Evidence for the pathway: by similarity

Sub-pathway: L-lysine from L-alpha-aminoadipate (Thermus route)
Step 2 of 5: [LysW]-aminoadipate/[LysW]-glutamate kinase, gene lysZ (LS215_2148), UniProt C3MJ49, EC 2.7.2.17, 2.7.2.19
  [amino-group carrier protein]-C-terminal-N-(1,4-dicarboxybutan-1-yl)-L-glutamine + ATP = [amino-group carrier protein]-C-terminal-N-(1-carboxy-5-phosphooxy-5-oxopentan-1-yl)-L-glutamine + ADP [RHEA:41944]
  [amino-group carrier protein]-C-terminal-gamma-(L-glutamyl)-L-glutamate + ATP = [amino-group carrier protein]-C-terminal-gamma-(5-phospho-L-glutamyl)-L-glutamate + ADP [RHEA:52632]
  Location: Cytoplasm
  Function: Involved in both the arginine and lysine biosynthetic pathways. Phosphorylates the LysW-bound precursors glutamate (for arginine biosynthesis), respectively alpha-aminoadipate (for lysine biosynthesis).
  Evidence for the pathway: by sequence model
Step 5 of 5: [LysW]-lysine/[LysW]-ornithine hydrolase, gene lysK (LS215_2143), UniProt C3MJ44, EC 3.5.1.130, 3.5.1.132
  [amino-group carrier protein]-C-terminal-gamma-(L-lysyl)-L-glutamate + H2O = [amino-group carrier protein]-C-terminal-L-glutamate + L-lysine [RHEA:48684]
  [amino-group carrier protein]-C-terminal-gamma-(L-ornithyl)-L-glutamate + H2O = [amino-group carrier protein]-C-terminal-L-glutamate + L-ornithine [RHEA:52676]
  Cofactors: Zn(2+), Co(2+)
  Location: Cytoplasm
  Evidence for the pathway: by sequence model
